SULT2B1 (sulfotransferase family, cytosolic, 2B, member 1)
Signalling relations curated in SPIKE. Organism: Homo sapiens.

- Interacts with: FLACC1 (IP) [PMID 16189514]; SULT1E1 (IP) [PMID 16189514]